A compound

[Properties]
- Formula: C8H8O6
- Exact mass: 200.0321
- Mol weight: 200.15

[Reactions]
- 3,4-Dihydroxyphenylacetate + Oxygen <=> this compound (R03303, EC 1.13.11.15)
- this compound + NAD+ + H2O <=> 5-Carboxymethyl-2-hydroxymuconate + NADH + H+ (R04418, EC 1.1.1.312, 1.2.1.60)
- this compound + NADP+ + H2O <=> 5-Carboxymethyl-2-hydroxymuconate + NADPH + H+ (R04419, EC 1.1.1.312)

[Pathways]
- Tyrosine metabolism (map00350)
- Metabolic pathways (map01100)
- Microbial metabolism in diverse environments (map01120)
- Degradation of aromatic compounds (map01220)

[Modules]
- Homoprotocatechuate degradation, homoprotocatechuate => 2-oxohept-3-enedioate (M00533)

Name of this compound: 2-Hydroxy-5-carboxymethylmuconate semialdehyde
KEGG compound C04642
Also called: 5-Carboxymethyl-2-hydroxymuconate semialdehyde; 5-Carboxymethyl-2-hydroxymuconic semialdehyde

[Cross-references]
- CAS: 2461-62-3
- PubChem: 7231
- NIKKAJI: J1.427.764A
